Left side:
- (9Z)-octadecenoate [oleate]: CHEBI:30823; formula C18H33O2, charge -1; SMILES CCCCCCCC/C=C\CCCCCCCC(=O)[O-]
- reduced [NADPH--hemoprotein reductase]: GENERIC:11964; reactive part FMNH2 (CHEBI:57618)
- O2 [dioxygen]: CHEBI:15379; formula O2, charge 0; SMILES O=O
Right side:
- 17-hydroxy-(9Z)-octadecenoate [(9Z)-17-hydroxyoctadec-9-enoate]: CHEBI:144040; formula C18H33O3, charge -1; SMILES CC(O)CCCCCC/C=C\CCCCCCCC(=O)[O-]
- oxidized [NADPH--hemoprotein reductase]: GENERIC:11965; reactive part FMN (CHEBI:58210)
- H2O [water]: CHEBI:15377; formula H2O, charge 0; SMILES O
- H(+) [hydron]: CHEBI:15378; formula H, charge 1; SMILES [H+]
Reaction SMILES (left to right): CCCCCCCC/C=C\CCCCCCCC(=O)[O-].CC1=C(C)C=C2C(=C1)NC1=C(NC(=O)NC1=O)N2C[C@H](O)[C@H](O)[C@H](O)COP(=O)([O-])[O-].O=O>>CC(O)CCCCCC/C=C\CCCCCCCC(=O)[O-].CC1=C(C)C=C2C(=C1)/N=C1/C(=O)[N-]C(=O)N=C1N2C[C@H](O)[C@H](O)[C@H](O)COP(=O)([O-])[O-].[H]O[H].[H+]
Status: approved, chemically balanced.

Enzymes curated in Swiss-Prot (1 proteins, 1 organisms):
- Starmerella bombicola (Yeast) (Candida bombicola): cyp52M1, Cytochrome P450 52-M1 (B8QHP1; experimental; PMID:24242247)

Literature: PMID:24242247

These participants make up RHEA:60928: (9Z)-octadecenoate + reduced [NADPH--hemoprotein reductase] + O2 = 17-hydroxy-(9Z)-octadecenoate + oxidized [NADPH--hemoprotein reductase] + H2O + H(+)
Gene Ontology function: GO:0120319 long-chain fatty acid omega-1 hydroxylase activity
Specific form of: an (omega-1)-ethyl fatty acid + reduced [NADPH--hemoprotein reductase] + O2 = an (omega-1)-hydroxy-long-chain fatty acid + oxidized [NADPH--hemoprotein reductase] + H2O + H(+) (RHEA:60936)
